Automatic matches of the figure's words to Homo sapiens gene names (unchecked): C3, CLK1, FH, C4B, C5

Paper: PMC5932138
Pathway figure: Progressive IgA Nephropathy Is Associated With Low Circulating Mannan-Binding Lectin–Associated Serine Protease-3 (MASP-3) and Increased Glomerular Factor H–Related Protein-5 (FHR5) Deposition
